3,4,3',4'-tetradehydro-beta,beta-carotene (cpd24926) in ModelSEED biochemistry

formula C40H52, charge 0, mass 532.0; SMILES CC1=C(/C=C/C(C)=C/C=C/C(C)=C/C=C/C=C(C)/C=C/C=C(C)/C=C/C2=C(C)C=CCC2(C)C)C(C)(C)CC=C1; InChIKey BKZTVLROJALEDI-JLTXGRSLSA-N

MetaCyc CPD-7856

Formed in:
- beta-Carotene => 4 H+ + 3,4,3',4'-tetradehydro-beta,beta-carotene (rxn24677)
- beta-Carotene + 2 Acceptor <=> 3,4,3',4'-tetradehydro-beta,beta-carotene + 2 Donor-H2 (rxn48467)
Consumed in:
- 2 H2O + 3,4,3',4'-tetradehydro-beta,beta-carotene => 4 H+ + 3,4,3',4'-tetradehydroisozeaxanthin (rxn24678)
- 2 H2O + 2 Acceptor + 3,4,3',4'-tetradehydro-beta,beta-carotene <=> 3,4,3',4'-tetradehydroisozeaxanthin + 2 Donor-H2 (rxn44681)